serine 2-dehydrogenase
EC 1.4.1.7
Class: Oxidoreductases > Acting on the CH-NH2 group of donors > With NAD+ or NADP+ as acceptor
Systematic name: L-serine:NAD+ 2-oxidoreductase (deaminating)
Also called: L-serine:NAD+ oxidoreductase (deaminating); serine dehydrogenase

Reaction
* L-serine + H2O + NAD+ = 3-hydroxypyruvate + NH3 + NADH + H+

Reactions in KEGG
* alpha-Amino acid + H2O + NAD+ <=> 2-Oxo acid + Ammonia + NADH + H+ (R00145)
* alpha-Amino acid + H2O + NADP+ <=> 2-Oxo acid + Ammonia + NADPH + H+ (R00146)
* L-Serine + NAD+ + H2O <=> Hydroxypyruvate + Ammonia + NADH + H+ (R00581)

Substrates
* L-serine; H2O; NAD+

Products
* 3-hydroxypyruvate; NH3; NADH; H+

History
* EC 1.4.1.7 created 1972, modified 2003

References
* Kretovich VL and Stepanovich KM. [The enzyme catalyzing the reductive amination of oxypyruvate] Izv Akad Nauk SSSR Biol 2:295-300 (1966) PMID:5972761
